One subsystem of Published model T_Maritima, a genome-scale metabolic model of Thermotoga maritima MSB8: 1 reaction and 1 gene.
The model file names no subsystems; reactions are grouped by the subsystem or pathway that their identifiers have in BiGG, VMH, KEGG or MetaCyc, so a group may be only a fragment of its pathway.

- H2O + Raffinose => D-Fructose + Melibiose in the cytoplasm. raffinose hydrolyzing enzyme (EC 3.2.1.26), encoded by TM_1414.

Subsystem: Raffinose Metabolism